Text mining of the figure suggests these Homo sapiens genes: COX15, COX8C, COX6B2, COX8A, COX7B2, COX11, COX7B, COX10, COX17, COX7A2, COX6B1, COX7A1, COX5A, COX4I2, COX5B, COX6A1, COX6A2, COX4I1

Caption: Effects of various TZDs on the PGE2 pathway.
Paper: The Role of PPARγ in the Cyclooxygenase Pathway in Lung Cancer. Saswati Hazra, et al. PPAR Res. 2008;2008:790568. PMC2526169, F1
Pathway figure: Various TZDs on the PGE2 pathway
